*Transport, Nuclear in Trypanosoma cruzi Dm28c
Subsystem of iIS312, a genome-scale metabolic model of Trypanosoma cruzi Dm28c. It holds 14 reactions.

1. CMP transport, diffusion, nucleus (CMPtn)
   CMP [cytosol] <=> CMP [nucleus]

2. Udp intracellular transport, nucleus (UDPtn)
   UDP [cytosol] <=> UDP [nucleus]

3. DTDP nuclear transport (DTDPtn)
   DTDP [cytosol] <=> DTDP [nucleus]

4. DTTP diffusion in nucleus (DTTPtn)
   DTTP [cytosol] <=> DTTP [nucleus]

5. TRPDRD nuclear transport (TRPDRDtn)
   Reduced tryparedoxin [cytosol] <=> Reduced tryparedoxin [nucleus]

6. TRPDOX nuclear transport (TRPDOXtn)
   Oxidized tryparedoxin [cytosol] <=> Oxidized tryparedoxin [nucleus]

7. DUMP nuclear transport (DUMPtn)
   DUMP [cytosol] <=> DUMP [nucleus]

8. DIDP nuclear transport (DIDPtn)
   DIDP; 2'-deoxyinosine-5'-diphosphate(3-) [cytosol] <=> DIDP; 2'-deoxyinosine-5'-diphosphate(3-) [nucleus]

9. DITP nuclear transport (DITPtn)
   DITP(4-) [cytosol] <=> DITP(4-) [nucleus]

10. GTP diffusion in nucleus (GTPtn)
   GTP [cytosol] <=> GTP [nucleus]

11. DGTP diffusion in nucleus (DGTPtn)
   DGTP [cytosol] <=> DGTP [nucleus]

12. DCTP diffusion in nucleus (DCTPtn)
   DCTP [cytosol] <=> DCTP [nucleus]

13. IDP nuclear transport (IDPtn)
   IDP [cytosol] <=> IDP [nucleus]

14. ITP nuclear transport (ITPtn)
   ITP [cytosol] <=> ITP [nucleus]